Possible Homo sapiens genes, matched automatically to the figure's text: PDK1, BAD, SRC, BAX, APAF1
Possible Mus musculus genes, matched automatically to the figure's text: Pdk1, Bad, Src, Bax, Apaf1

Caption: Navitoclax, dasatinib and quercetin promote apoptosis through the inhibition of pro-survival proteins. During apoptosis, Bax and Bak generate outer mitochondrial membrane pores allowing mitochondrial outer membrane permeabilisation (MOMP) and the release of cytochrome-C. Cytochrome-C and apoptotic protease activating factor-1 (APAF1) form the apoptosome which recruits and activates pro-caspase-9 which in turn initiates the caspase cascade which includes caspases 3 and 7. Dasatinib inhibits receptor tyrosine kinases (RTK) such as ephrin B and non-receptor tyrosine kinases including Src. These tyrosine kinases regulate the pro-survival PI3K-PDK pathway and downstream Bcl-2 family protein activity inhibiting Bax and Bak pore formation and thereby apoptosis. Similarly, quercetin is an inhibitor of both the PI3K-PDK pathway and Bcl-2 proteins, however, quercetin also inhibits PAI, a protein that could promote cell survival via the upregulation of Bcl-2 expression and as a result of complex formation and inactivation of caspase-3 (Balsara and Ploplis, 2008). Navitoclax is a BH3 mimetic target and induces senescent cell apoptosis via inhibition of anti-apoptotic Bcl-2 proteins allowing MOMP and cytochrome-C release.
Paper: Senescence and senolytics in cardiovascular disease: Promise and potential pitfalls. W Andrew Owens, et al. Mech Ageing Dev. 2021 Sep;198:111540. PMC8387860, F2
Pathway figure: Senescence and senolytics in cardiovascular disease: Promise and potential pitfalls
